Tert: innate immunity interactions
Curated in InnateDB. Organism: Mus musculus.

Nfat5 transcriptionally up-regulates Tert (transcriptional regulation; Tert DNA). chromatin immunoprecipitation assay, fibroblast, embryonic fibroblast cell line, PMID 20937271